# BkdR regulon

Organism: Bacillus subtilis 168
Source: DBTBS 4.1
Positions: relative to the transcription start

Activated targets (1):
Operon ptb-bcd-buk-lpdV-bkdAABB
  - ptb, phosphate BCFA and butyryl coenzyme A transferase: SigL promoter, site AATATGGCCTTGCAAATGAAGGCATGCAATAATT at -128:-95, Debarbouille M, et al. (1999): DB; SigL promoter, site AATGAAGGCATGCAATAATTTGCAGAATAAACGC at -114:-81, Debarbouille M, et al. (1999): DB; SigL promoter, site GCAGAATAAACGCAAACATCTGCACGAATGTTTC at -93:-60, Debarbouille M, et al. (1999): DB

Regulator gene: transcriptional regulator
Consensus sequence: TGCAAATGAAGGCA(forward), TGCAATAATTTGCA(forward), TGCAGATGTTTGCG(reverse)(plausible)
